AAA metabolism in host-microbiota-pathogen interactions and infectious diseases
Integrating host-microbiota metabolic networks: how aromatic amino acids shape immune homeostasis and affect disease progression. Yanan Zhang, et al. Cell Mol Immunol. 2026 Jun 1;23(7). PMC13315882, F5

AAA metabolism in host-microbiota-pathogen interactions and infectious diseases. Tryptophan metabolism serves as a central regulatory axis in host defense against infectious diseases. Microbiota-derived indole metabolites, particularly IAld, activate AHR to drive IL-22 production, thereby reinforcing mucosal barrier function against fungal and bacterial pathogens such as Candida species and Citrobacter rodentium. Concurrently, host IDO1 directs tryptophan flux into the kynurenine pathway, restricting tryptophan-auxotrophic pathogens, including Chlamydia and Leishmania, whereas Mycobacterium tuberculosis circumvents this defense by endogenous tryptophan synthesis. In viral infections, particularly HIV and SARS-CoV-2, dysregulated IDO1-kynurenine metabolism is correlated with immune dysfunction, impaired antiviral immunity, and disease severity. Additional viruses, including hepatitis B virus (HBV), hepatitis C virus (HCV), herpesviruses, CMV, and Epstein–Barr virus (EBV), similarly engage IDO activation and kynurenine-mediated immune suppression. Collectively, these observations position AAA metabolism as a key metabolic interface that coordinates mucosal protection, pathogen restriction, and infection-associated immune dysregulation. AAA aromatic amino acid, AHR aryl hydrocarbon receptor, CMV cytomegalovirus, EBV Epstein–Barr virus, HBV hepatitis B virus, HCV hepatitis C virus, IAld indole-3-carboxaldehyde, IDO1 indoleamine 2,3-dioxygenase 1, IFN-γ interferon-γ, IL-10 interleukin-10, IL-22 interleukin-22, IPA indole-3-propionic acid, NK natural killer, Treg regulatory T cell

Text mining of the figure suggests these Homo sapiens genes: CD4, AHR, CYP1A1
